Candidate Homo sapiens genes, from OCR of the figure and alias matching: FRS2, PDK1, CDC42, GRB2, RHO, GAB1, RAF1, BAD, FOS, JUN, ETV5, ETV4

Caption: FGF signaling cascades, an example of RTK signaling. The formation of multimeric complexes of FGF ligand, FGF receptors (FGFR), and heparin sulphate proteoglycan (HSPG) results in the transphosphorylation of FGFRs through the action of tyrosine kinase (TK) domains. TK-deficient FGFRL1 molecules may inhibit receptor activation through competition. Several cofactors that can enhance FGFR activation such as anosmin have been identified. Phosphorylated FGFRs recruit adapter molecules such as FRS2 and Shc, which recruits Grb2 and SOS for initiation of the ras/MAPK and Gab1 for the initiation of the PI3K pathways, respectively. The guanine exchange factor SOS activates ras, which allows the signal to be transmitted to Raf1, MEK, and ERK, which translocates to the nucleus where it acts on transcriptional cofactors to alter gene expression. Sprouty genes encode feedback inhibitors of the pathway (broken lines). A key readout of signal strength is c-fos, which is regulated by ERK at both transcriptional and posttranslational levels. Activation of the PI3K pathway is associated with the recruitment and activation of AKT through PIP3 production and action of PDK1. AKT inhibits cell death pathways mediated by forkhead transcription factors (FKHR) and BAD. ERK can also inhibit cell death through the action of p90RSK on BAD. PLCγ is activated on recruitment to activated RTKs, resulting in the release of second messengers IP3 and DAG. IP3 induces the release of intracellular Ca2+ and DAG activated-PKC, which can alter gene expression downstream and also feed into the ras/MAPK pathway by activating Raf1. Activated ras can activate other small GTPases such as rho, rac, and cdc42, which activate the p38MAPK or JNK pathways and alter the stability of the cytoskeleton. Noncanonical WNT signaling also feeds into this pathway at the level of rac and rho activation (red arrow) to affect the cytoskeleton and activate JNK.
Paper: Signaling in Cell Differentiation and Morphogenesis. M. Albert Basson. Cold Spring Harb Perspect Biol. 2012 Jun;4(6):a008151. PMC3367549, F1
Pathway figure: FGF signaling cascades, an example of RTK signaling
